Pathway figure: Targeting the phosphoinositide 3-kinase (PI3K) pathway in cancer
Paper: Targeting the phosphoinositide 3-kinase (PI3K) pathway in cancer. Pixu Liu, et al. Nat Rev Drug Discov. ;8(8):627-644. PMC3142564
Candidate Homo sapiens genes, from OCR of the figure and alias matching: AKT3, PIK3R5, HRAS, AKT2, NRAS, PIK3CB, PIK3R4, PIK3R6, MAPK1, MAPK3, KRAS, PIK3CA, BRAF, EGFR, MTOR, MAP2K1, PIK3CG, SLTM, AKT1, ARAF, MAP2K2, RAF1, ERBB2, PIK3R3, PIK3CD

Caption: Figure 3a. Targeting the phosphoinositide 3-kinase (PI3K) pathway in cancer. Inhibitors targeting major nodes of the PI3K signaling pathway, including RTKs, PI3K, AKT and mTOR, have reached clinical trials. Dual inhibitors targeting both PI3K and RTK or PI3K and mTOR (as shown in connected solid and dashed lines) may provide more potent therapeutic effects in suppressing the PI3K signaling. Combinations of PI3K and Raf/MAPK inhibitors may achieve more effective clinical results. mTOR, mammalian target of rapamycin; RTK, receptor tyrosine kinase; EGFR, epidermal growth factor receptor; Erbb2, Epidermal growth factor Receptor 2; c-Met, mesenchymal-epithelial transition factor Ras, a small GTPase protein, Raf, a serine/threonine kinase; MEK, mitogen-activated protein kinase kinase; ERK, extracellular signal regulated kinase.Figure 3b. Inhibitors in clinical development that target the PI3K or related pathways. EGFR, epidermal growth factor receptor; Erbb2, Human Epidermal growth factor Receptor 2; VEGFR, vascular endothelial growth factor receptor; RTK, receptor tyrosine kinase; mTOR, mammalian target of rapamycin. *Bevacizumab targets VEGF-A instead of VEGFR directly. **Both AZD8055 and OSI027 are ATP-competitive mTOR inhibitors that targets both mTORC1 and mTORC2.
